Organism: Klebsiella pneumoniae

Member: Serine-type anaerobic sulfatase-maturating enzyme, gene atsB, UniProt Q9X758, EC 1.1.98.7
  L-seryl-[sulfatase] + S-adenosyl-L-methionine = 3-oxo-L-alanyl-[sulfatase] + 5'-deoxyadenosine + L-methionine + H(+) [RHEA:17609] PMID:14749327, PMID:18558715, PMID:10336424
  Cofactors: [4Fe-4S] cluster
  Regulation: Activity is inhibited by iron chelators.
  Location: Cytoplasm
  Function: Involved in 'Ser-type' sulfatase maturation under anaerobic conditions. Catalyzes the post-translational modification of serine ('Ser-72' in the arylsulfatase AtsA) into 3-oxoalanine (also known as C(alpha)-formylglycine (FGly)), by a free radical chemical mechanism initiated via the reductive cleavage of S-adenosyl-L-methionine (SAM) (PubMed:10336424, PubMed:12419807, PubMed:14749327, PubMed:18558715). Is capable of catalyzing multiple turnovers (PubMed:18558715). In vitro, use of a peptide substrate in which the target serine is changed to cysteine also gives rise to turnover, supporting approximately 4-fold the activity of that observed with the natural substrate (PubMed:18558715).
  Evidence for the pathway: curator inference

Pathway: sulfatase oxidation (protein modification) in Klebsiella pneumoniae.
